Organism: Bos taurus
Type: enzyme
General function: Involved in ATP binding

Associated metabolites
ADP

Protein: Mitogen-activated protein kinase 11 (gene MAPK11, UniProt A1A4H8, BMDBP01146)